MNXR94668: 5-glutamyl-10FTHF transport, lysosomal

Reaction: 10-formyltetrahydrofolate-[Glu](5) (MNXM3428) [side 1] = 10-formyltetrahydrofolate-[Glu](5) (MNXM3428) [side 2]
Mass and charge balanced. Transport between compartments.

The same reaction in each source database:
- BiGG 10FTHF5GLUtl (5-glutamyl-10FTHF transport, lysosomal): 10-formyltetrahydrofolate-[Glu](5) [lysosome] = 10-formyltetrahydrofolate-[Glu](5) [cytosol]
- BiGG 10FTHF5GLUtm (5-glutamyl-10FTHF transport, mitochondrial): 10-formyltetrahydrofolate-[Glu](5) [cytosol] = 10-formyltetrahydrofolate-[Glu](5) [mitochondrion]
- BiGG EX_10fthf5glu_e (10-formyltetrahydrofolate-[Glu](5) exchange): 10-formyltetrahydrofolate-[Glu](5) [model boundary] = 10-formyltetrahydrofolate-[Glu](5) [extracellular]
- VMH 10FTHF5GLUtl: 10-formyltetrahydrofolate-[Glu](5) [cytosol] => 10-formyltetrahydrofolate-[Glu](5) [lysosome]
- VMH 10FTHF5GLUtm: 10-formyltetrahydrofolate-[Glu](5) [mitochondrion] => 10-formyltetrahydrofolate-[Glu](5) [cytosol]
